Cosmetin (cpd02807) in ModelSEED biochemistry

formula C21H19O10, charge -1, mass 432.0; SMILES O=c1cc(-c2ccc(O)cc2)oc2cc(O[C@@H]3O[C@H](CO)[C@@H](O)[C@H](O)[C@H]3O)cc([O-])c12; InChIKey KMOUJOKENFFTPU-QNDFHXLGSA-M

Synonyms: 7-(beta-D-Glucopyranosyloxy)-5-hydroxy-2-(4-hydroxyphenyl)-4H-1- benzopyran-4-one; 7-(beta-D-Glucopyranosyloxy)-5-hydroxy-2-(4-hydroxyphenyl)-4H-1-benzopyran-4-one; 7-(beta-D-glucopyranosyloxy)-2-(4-hydroxyphenyl)-4-oxo-4H-chromen-5-olate; 7-O-beta-D-Glucosyl-5,7,4'-trihydroxyflavone; 7-O-beta-D-glucosyl-5,7,4'-trihydroxyflavone; 7-O-beta-D-glucosyl-apigenin; Apigenin 7-O-beta-D-glucoside; Apigenin 7-O-glucoside

KEGG C04608; MetaCyc APIGENIN-7-O-BETA-D-GLUCOSIDE; ChEBI 77722

Formed in:
- UDP-glucose + Apigenin => UDP + H+ + Cosmetin (rxn02551, EC 2.4.1.81)
- Apigenin + UDP-GLUCOSE => UDP + H+ + Cosmetin (rxn24033, EC 2.4.1.81)
- beta-D-Glucose + Apigenin => H2O + Cosmetin (rxn56764)
- D-Glucose + Apigenin => H2O + Cosmetin (rxn58985)
Consumed in:
- UDP-apiose + Cosmetin <=> UDP + Apiin (rxn03120, EC 2.4.2.25)
- Malonyl-CoA + Cosmetin <=> CoA + Apigenin 7-(6''-malonylglucoside) (rxn04636, EC 2.3.1.115)
- UDP-L-rhamnose + Cosmetin <=> UDP + H+ + Rhoifolin (rxn04641, EC 2.4.1.236)
- UDP-glucose + Cosmetin <=> UDP + H+ + apigenin-7-O-gentiobioside (rxn44786)